Smith2011_HumanHeartMitochondrian_MetabolicModel (BioModels MODEL1106160000): Reactions with no subsystem (part 1 of 3)
Organism: Homo sapiens
323 reactions.

1. R00310MM Protoporphyrin+Fe2+-->Heme+2H+ (R00310MM)
   C02191MM Protoporphyrin + C14818MM Fe2+ => C00032MM Heme + 2 C00080MM H+  (mitochondrion)

2. BioMass6 Biomass - Heme (BioMass6)
   C00032MM Heme => C00000MM Biomass  (mitochondrion)

3. R00014MM Pyruvate+Thiamindiphosphate-->2-(alpha-Hydroxyethyl)thiaminediphosphate+CO2 (R00014MM)
   C00022MM Pyruvate + C00068MM Thiamin diphosphate + C00080MM H+ => C05125MM 2-(alpha-Hydroxyethyl)thiamine diphosphate + C00011MM CO2  (mitochondrion)

4. R00726MM ITP+Oxaloacetate-->IDP+Phosphoenolpyruvate+CO2 (R00726MM)
   C00081MM ITP + C00036MM Oxaloacetate <=> C00104MM IDP + C00074MM Phosphoenolpyruvate + C00011MM CO2  (mitochondrion)

5. R04968MM Tetradecanoyl-[acp]+Malonyl-[acyl-carrierprotein]-->3-Oxohexadecanoyl-[acp]+CO2+Acyl-carrierprotein (R04968MM)
   C05761MM Tetradecanoyl-[acp] + C01209MM Malonyl-[acyl-carrier protein] + C00080MM H+ <=> C05762MM 3-Oxohexadecanoyl-[acp] + C00011MM CO2 + C00229MM Acyl-carrier protein  (mitochondrion)

6. R01624MM Acetyl-CoA+Acyl-carrierprotein-->CoA+Acetyl-[acyl-carrierprotein] (R01624MM)
   C00024MM Acetyl-CoA + C00229MM Acyl-carrier protein <=> C00010MM CoA + C03939MM Acetyl-[acyl-carrier protein]  (mitochondrion)

7. R00236MM Acetyladenylate+CoA-->AMP+Acetyl-CoA (R00236MM)
   C05993MM Acetyl adenylate + C00010MM CoA => C00020MM AMP + C00024MM Acetyl-CoA + C00080MM H+  (mitochondrion)

8. R00127MM ATP+AMP-->2ADP (R00127MM)
   C00002MM ATP + C00020MM AMP <=> 2 C00008MM ADP  (mitochondrion)

9. R00157MM UTP+AMP-->UDP+ADP (R00157MM)
   C00075MM UTP + C00020MM AMP <=> C00015MM UDP + C00008MM ADP  (mitochondrion)

10. R00330MM ATP+GDP-->ADP+GTP (R00330MM)
   C00002MM ATP + C00035MM GDP <=> C00008MM ADP + C00044MM GTP  (mitochondrion)

11. R00405MM ATP+Succinate+CoA-->ADP+Orthophosphate+Succinyl-CoA (R00405MM)
   C00008MM ADP + C00009MM Orthophosphate + C00091MM Succinyl-CoA => C00002MM ATP + C00042MM Succinate + C00010MM CoA  (mitochondrion)

12. R00156MM ATP+UDP-->ADP+UTP (R00156MM)
   C00002MM ATP + C00015MM UDP => C00008MM ADP + C00075MM UTP  (mitochondrion)

13. R00512MM ATP+CMP-->ADP+CDP (R00512MM)
   C00002MM ATP + C00055MM CMP <=> C00008MM ADP + C00112MM CDP  (mitochondrion)

14. R02093MM ATP+dTDP-->ADP+dTTP (R02093MM)
   C00002MM ATP + C00363MM dTDP <=> C00008MM ADP + C00459MM dTTP  (mitochondrion)

15. R02326MM ATP+dCDP-->ADP+dCTP (R02326MM)
   C00002MM ATP + C00705MM dCDP <=> C00008MM ADP + C00458MM dCTP  (mitochondrion)

16. BioMass2 BioMass - DNA (BioMass2)
   C00131MM dATP + C00286MM dGTP + C00458MM dCTP + C00459MM dTTP => C00000MM Biomass  (mitochondrion)

17. R00570MM ATP+CDP-->ADP+CTP (R00570MM)
   C00002MM ATP + C00112MM CDP => C00008MM ADP + C00063MM CTP  (mitochondrion)

18. R00572MM CTP+Pyruvate-->CDP+Phosphoenolpyruvate (R00572MM)
   C00063MM CTP + C00022MM Pyruvate <=> C00112MM CDP + C00074MM Phosphoenolpyruvate + C00080MM H+  (mitochondrion)

19. R00430MM GTP+Pyruvate-->GDP+Phosphoenolpyruvate (R00430MM)
   C00044MM GTP + C00022MM Pyruvate <=> C00035MM GDP + C00074MM Phosphoenolpyruvate + C00080MM H+  (mitochondrion)

20. R00432MM GTP+Succinate+CoA-->GDP+Orthophosphate+Succinyl-CoA (R00432MM)
   C00044MM GTP + C00042MM Succinate + C00010MM CoA <=> C00035MM GDP + C00009MM Orthophosphate + C00091MM Succinyl-CoA  (mitochondrion)

21. R00004MM Pyrophosphate+H2O-->2Orthophosphate (R00004MM)
   C00013MM Pyrophosphate + C00001MM H2O <=> 2 C00009MM Orthophosphate  (mitochondrion)

22. R00727MM ITP+Succinate+CoA-->IDP+Orthophosphate+Succinyl-CoA (R00727MM)
   C00104MM IDP + C00009MM Orthophosphate + C00091MM Succinyl-CoA => C00081MM ITP + C00042MM Succinate + C00010MM CoA  (mitochondrion)

23. R00238MM 2Acetyl-CoA-->CoA+Acetoacetyl-CoA (R00238MM)
   2 C00024MM Acetyl-CoA <=> C00010MM CoA + C00332MM Acetoacetyl-CoA  (mitochondrion)

24. R00371MM Acetyl-CoA+Glycine-->CoA+L-2-Amino-3-oxobutanoicacid (R00371MM)
   C00024MM Acetyl-CoA + C00037MM Glycine <=> C00010MM CoA + C03508MM L-2-Amino-3-oxobutanoic acid + C00080MM H+  (mitochondrion)

25. R00391MM Acyl-CoA+Acetyl-CoA-->CoA+3-Oxoacyl-CoA (R00391MM)
   C00040MM Acyl-CoA + C00024MM Acetyl-CoA <=> C00010MM CoA + C00264MM 3-Oxoacyl-CoA  (mitochondrion)

26. R00705MM 3-Oxopropanoate+CoA+NAD+-->Acetyl-CoA+CO2+NADH+H+ (R00705MM)
   C00222MM 3-Oxopropanoate + C00010MM CoA + C00003MM NAD+ => C00024MM Acetyl-CoA + C00011MM CO2 + C00004MM NADH  (mitochondrion)

27. R00094MM 2Glutathione+NAD+-->Glutathionedisulfide+NADH+H+ (R00094MM)
   C00127MM Glutathione disulfide + C00004MM NADH + C00080MM H+ => 2 C00051MM Glutathione + C00003MM NAD+  (mitochondrion)

28. R00214MM (S)-Malate+NAD+-->Pyruvate+CO2+NADH+H+ (R00214MM)
   C00149MM (S)-Malate + C00003MM NAD+ => C00022MM Pyruvate + C00011MM CO2 + C00004MM NADH  (mitochondrion)

29. R00112MM NADPH+NAD+-->NADP++NADH (R00112MM)
   C00006MM NADP+ + C00004MM NADH => C00005MM NADPH + C00003MM NAD+  (mitochondrion)

30. R00243MM L-Glutamate+NAD++H2O-->2-Oxoglutarate+NH3+NADH+H+ (R00243MM)
   C00025MM L-Glutamate + C00003MM NAD+ + C00001MM H2O => C00026MM 2-Oxoglutarate + C00014MM NH3 + C00004MM NADH + C00080MM H+  (mitochondrion)

31. R00342MM (S)-Malate+NAD+-->Oxaloacetate+NADH+H+ (R00342MM)
   C00149MM (S)-Malate + C00003MM NAD+ <=> C00036MM Oxaloacetate + C00004MM NADH + C00080MM H+  (mitochondrion)

32. R00713MM Succinatesemialdehyde+NAD++H2O-->Succinate+NADH+H+ (R00713MM)
   C00232MM Succinate semialdehyde + C00003MM NAD+ + C00001MM H2O <=> C00042MM Succinate + C00004MM NADH + 2 C00080MM H+  (mitochondrion)

33. R01171MM Butanoyl-CoA+NAD+-->Crotonoyl-CoA+NADH+H+ (R01171MM)
   C00877MM Crotonoyl-CoA + C00004MM NADH + C00080MM H+ => C00136MM Butanoyl-CoA + C00003MM NAD+  (mitochondrion)

34. R00245MM L-Glutamate5-semialdehyde+NAD++H2O-->L-Glutamate+NADH+H+ (R00245MM)
   C01165MM L-Glutamate 5-semialdehyde + C00003MM NAD+ + C00001MM H2O => C00025MM L-Glutamate + C00004MM NADH + 2 C00080MM H+  (mitochondrion)

35. R01248MM L-Proline+NAD+-->(S)-1-Pyrroline-5-carboxylate+NADH+H+ (R01248MM)
   C03912MM (S)-1-Pyrroline-5-carboxylate + C00004MM NADH + 2 C00080MM H+ => C00148MM L-Proline + C00003MM NAD+  (mitochondrion)

36. R00707MM (S)-1-Pyrroline-5-carboxylate+NAD++2H2O-->L-Glutamate+NADH+H+ (R00707MM)
   C03912MM (S)-1-Pyrroline-5-carboxylate + C00003MM NAD+ + 2 C00001MM H2O => C00025MM L-Glutamate + C00004MM NADH + C00080MM H+  (mitochondrion)

37. R01361MM (R)-3-Hydroxybutanoate+NAD+-->Acetoacetate+NADH+H+ (R01361MM)
   C01089MM (R)-3-Hydroxybutanoate + C00003MM NAD+ <=> C00164MM Acetoacetate + C00004MM NADH + C00080MM H+  (mitochondrion)

38. R01778MM (3S)-3-Hydroxyacyl-CoA+NAD+-->3-Oxoacyl-CoA+NADH+H+ (R01778MM)
   C00264MM 3-Oxoacyl-CoA + C00004MM NADH + C00080MM H+ => C00640MM (3S)-3-Hydroxyacyl-CoA + C00003MM NAD+  (mitochondrion)

39. R00709MM Isocitrate+NAD+-->2-Oxoglutarate+CO2+NADH+H+ (R00709MM)
   C00311MM Isocitrate + C00003MM NAD+ => C00026MM 2-Oxoglutarate + C00011MM CO2 + C00004MM NADH  (mitochondrion)

40. R01975MM (S)-3-Hydroxybutanoyl-CoA+NAD+-->Acetoacetyl-CoA+NADH+H+ (R01975MM)
   C01144MM (S)-3-Hydroxybutanoyl-CoA + C00003MM NAD+ <=> C00332MM Acetoacetyl-CoA + C00004MM NADH + C00080MM H+  (mitochondrion)

41. R02313MM N6-(L-1,3-Dicarboxypropyl)-L-lysine+NAD++H2O-->L-Glutamate+L-2-Aminoadipate6-semialdehyde+NADH+H+ (R02313MM)
   C00449MM N6-(L-1,3-Dicarboxypropyl)-L-lysine + C00003MM NAD+ + C00001MM H2O <=> C00025MM L-Glutamate + C04076MM L-2-Aminoadipate 6-semialdehyde + C00004MM NADH + C00080MM H+  (mitochondrion)

42. R03381MM (S)-Methylmalonatesemialdehyde+CoA+NAD+-->(R)-2-Methyl-3-oxopropanoyl-CoA+NADH+H+ (R03381MM)
   C06002MM (S)-Methylmalonate semialdehyde + C00010MM CoA + C00003MM NAD+ <=> C01213MM (R)-Methylmalonyl-CoA + C00004MM NADH + C00080MM H+  (mitochondrion)

43. R04203MM (2S,3S)-3-Hydroxy-2-methylbutanoyl-CoA+NAD+-->2-Methylacetoacetyl-CoA+NADH+H+ (R04203MM)
   C04405MM (2S,3S)-3-Hydroxy-2-methylbutanoyl-CoA + C00003MM NAD+ <=> C03344MM 2-Methylacetoacetyl-CoA + C00004MM NADH + C00080MM H+  (mitochondrion)

44. R04737MM (S)-3-Hydroxyhexadecanoyl-CoA+NAD+-->3-Oxopalmitoyl-CoA+NADH+H+ (R04737MM)
   C05258MM (S)-3-Hydroxyhexadecanoyl-CoA + C00003MM NAD+ <=> C05259MM 3-Oxopalmitoyl-CoA + C00004MM NADH + C00080MM H+  (mitochondrion)

45. R04739MM (S)-3-Hydroxytetradecanoyl-CoA+NAD+-->3-Oxotetradecanoyl-CoA+NADH (R04739MM)
   C05260MM (S)-3-Hydroxytetradecanoyl-CoA + C00003MM NAD+ <=> C05261MM 3-Oxotetradecanoyl-CoA + C00004MM NADH + C00080MM H+  (mitochondrion)

46. R04741MM (S)-3-Hydroxydodecanoyl-CoA+NAD+-->3-Oxododecanoyl-CoA+NADH+H+ (R04741MM)
   C05262MM (S)-3-Hydroxydodecanoyl-CoA + C00003MM NAD+ <=> C05263MM 3-Oxododecanoyl-CoA + C00004MM NADH + C00080MM H+  (mitochondrion)

47. R04743MM (S)-Hydroxydecanoyl-CoA+NAD+-->3-Oxodecanoyl-CoA+NADH+H+ (R04743MM)
   C05264MM (S)-Hydroxydecanoyl-CoA + C00003MM NAD+ <=> C05265MM 3-Oxodecanoyl-CoA + C00004MM NADH + C00080MM H+  (mitochondrion)

48. R04745MM (S)-Hydroxyoctanoyl-CoA+NAD+-->3-Oxooctanoyl-CoA+NADH+H+ (R04745MM)
   C05266MM (S)-Hydroxyoctanoyl-CoA + C00003MM NAD+ <=> C05267MM 3-Oxooctanoyl-CoA + C00004MM NADH + C00080MM H+  (mitochondrion)

49. R04748MM (S)-Hydroxyhexanoyl-CoA+NAD+-->3-Oxohexanoyl-CoA+NADH+H+ (R04748MM)
   C05268MM (S)-Hydroxyhexanoyl-CoA + C00003MM NAD+ <=> C05269MM 3-Oxohexanoyl-CoA + C00004MM NADH + C00080MM H+  (mitochondrion)

50. R05066MM (S)-3-Hydroxyisobutyrate+NAD+-->(S)-Methylmalonatesemialdehyde+NADH+H+ (R05066MM)
   C06001MM (S)-3-Hydroxyisobutyrate + C00003MM NAD+ <=> C06002MM (S)-Methylmalonate semialdehyde + C00004MM NADH + C00080MM H+  (mitochondrion)

51. R07618MM EnzymeN6-(dihydrolipoyl)lysine+NAD+-->EnzymeN6-(lipoyl)lysine+NADH+H+ (R07618MM)
   C15973MM Enzyme N6-(dihydrolipoyl)lysine + C00003MM NAD+ <=> C15972MM Enzyme N6-(lipoyl)lysine + C00004MM NADH + C00080MM H+  (mitochondrion)

52. R00115MM 2Glutathione+NADP+-->Glutathionedisulfide+NADPH+H+ (R00115MM)
   C00127MM Glutathione disulfide + C00005MM NADPH + C00080MM H+ => 2 C00051MM Glutathione + C00006MM NADP+  (mitochondrion)

53. R00205MM Methylglyoxal+NADP++H2O-->Pyruvate+NADPH+H+ (R00205MM)
   C00546MM Methylglyoxal + C00006MM NADP+ + C00001MM H2O <=> C00022MM Pyruvate + C00005MM NADPH + 2 C00080MM H+  (mitochondrion)

54. R00716MM N6-(L-1,3-Dicarboxypropyl)-L-lysine+NADP++H2O-->L-Lysine+2-Oxoglutarate+NADPH+H+ (R00716MM)
   C00449MM N6-(L-1,3-Dicarboxypropyl)-L-lysine + C00006MM NADP+ + C00001MM H2O <=> C00047MM L-Lysine + C00026MM 2-Oxoglutarate + C00005MM NADPH + C00080MM H+  (mitochondrion)

55. R00740MM 3-Oxopropanoate+CoA+NADP+-->Malonyl-CoA+NADPH+H+ (R00740MM)
   C00222MM 3-Oxopropanoate + C00010MM CoA + C00006MM NADP+ <=> C00083MM Malonyl-CoA + C00005MM NADPH + C00080MM H+  (mitochondrion)

56. R01251MM L-Proline+NADP+-->(S)-1-Pyrroline-5-carboxylate+NADPH+H+ (R01251MM)
   C03912MM (S)-1-Pyrroline-5-carboxylate + C00005MM NADPH + 2 C00080MM H+ => C00148MM L-Proline + C00006MM NADP+  (mitochondrion)

57. R00216MM (S)-Malate+NADP+-->Pyruvate+CO2+NADPH+H+ (R00216MM)
   C00149MM (S)-Malate + C00006MM NADP+ => C00022MM Pyruvate + C00011MM CO2 + C00005MM NADPH  (mitochondrion)

58. R01278MM Palmitoyl-CoA+NADP+-->trans-Hexadec-2-enoyl-CoA+NADPH+H+ (R01278MM)
   C05272MM trans-Hexadec-2-enoyl-CoA + C00005MM NADPH + C00080MM H+ => C00154MM Palmitoyl-CoA + C00006MM NADP+  (mitochondrion)

59. R00248MM L-Glutamate+NADP++H2O-->2-Oxoglutarate+NH3+NADPH+H+ (R00248MM)
   C00025MM L-Glutamate + C00006MM NADP+ + C00001MM H2O => C00026MM 2-Oxoglutarate + C00014MM NH3 + C00005MM NADPH + C00080MM H+  (mitochondrion)

60. R01899MM Isocitrate+NADP+-->Oxalosuccinate+NADPH+H+ (R01899MM)
   C00311MM Isocitrate + C00006MM NADP+ <=> C05379MM Oxalosuccinate + C00005MM NADPH + C00080MM H+  (mitochondrion)

61. R03313MM L-Glutamate5-semialdehyde+Orthophosphate+NADP+-->L-Glutamyl5-phosphate+NADPH+H+ (R03313MM)
   C01165MM L-Glutamate 5-semialdehyde + C00009MM Orthophosphate + C00006MM NADP+ <=> C03287MM L-Glutamyl 5-phosphate + C00005MM NADPH + C00080MM H+  (mitochondrion)

62. R03776MM Octanoyl-CoA+NADP+-->trans-Oct-2-enoyl-CoA+NADPH+H+ (R03776MM)
   C05276MM trans-Oct-2-enoyl-CoA + C00005MM NADPH + C00080MM H+ => C01944MM Octanoyl-CoA + C00006MM NADP+  (mitochondrion)

63. R00706MM 3-Oxopropanoate+CoA+NADP+-->Acetyl-CoA+CO2+NADPH+H+ (R00706MM)
   C00222MM 3-Oxopropanoate + C00010MM CoA + C00006MM NADP+ => C00024MM Acetyl-CoA + C00011MM CO2 + C00005MM NADPH  (mitochondrion)

64. R03856MM Lauroyl-CoA+NADP+-->2-trans-Dodecenoyl-CoA+NADPH+H+ (R03856MM)
   C03221MM 2-trans-Dodecenoyl-CoA + C00005MM NADPH + C00080MM H+ => C01832MM Lauroyl-CoA + C00006MM NADP+  (mitochondrion)

65. R00708MM (S)-1-Pyrroline-5-carboxylate+NADP++2H2O-->L-Glutamate+NADPH+H+ (R00708MM)
   C03912MM (S)-1-Pyrroline-5-carboxylate + C00006MM NADP+ + 2 C00001MM H2O => C00025MM L-Glutamate + C00005MM NADPH + C00080MM H+  (mitochondrion)

66. R03989MM Tetradecanoyl-CoA+NADP+-->trans-Tetradec-2-enoyl-CoA+NADPH+H+ (R03989MM)
   C05273MM trans-Tetradec-2-enoyl-CoA + C00005MM NADPH + C00080MM H+ => C02593MM Tetradecanoyl-CoA + C00006MM NADP+  (mitochondrion)

67. R00711MM Acetaldehyde+NADP++H2O-->Acetate+NADPH+H+ (R00711MM)
   C00084MM Acetaldehyde + C00006MM NADP+ + C00001MM H2O => C00033MM Acetate + C00005MM NADPH + 2 C00080MM H+  (mitochondrion)

68. R04430MM Butyryl-[acp]+NADP+-->But-2-enoyl-[acyl-carrierprotein]+NADPH+H+ (R04430MM)
   C05745MM Butyryl-[acp] + C00006MM NADP+ <=> C04246MM But-2-enoyl-[acyl-carrier protein] + C00005MM NADPH + C00080MM H+  (mitochondrion)

69. R04533MM (3R)-3-Hydroxybutanoyl-[acyl-carrierprotein]+NADP+-->Acetoacetyl-[acp]+NADPH+H+ (R04533MM)
   C04618MM (3R)-3-Hydroxybutanoyl-[acyl-carrier protein] + C00006MM NADP+ <=> C05744MM Acetoacetyl-[acp] + C00005MM NADPH + C00080MM H+  (mitochondrion)

70. R04534MM (3R)-3-Hydroxydecanoyl-[acyl-carrierprotein]+NADP+-->3-Oxodecanoyl-[acp]+NADPH (R04534MM)
   C04619MM (3R)-3-Hydroxydecanoyl-[acyl-carrier protein] + C00006MM NADP+ <=> C05753MM 3-Oxodecanoyl-[acp] + C00005MM NADPH + C00080MM H+  (mitochondrion)

71. R04536MM (3R)-3-Hydroxyoctanoyl-[acyl-carrierprotein]+NADP+-->3-Oxooctanoyl-[acp]+NADPH+H+ (R04536MM)
   C04620MM (3R)-3-Hydroxyoctanoyl-[acyl-carrier protein] + C00006MM NADP+ <=> C05750MM 3-Oxooctanoyl-[acp] + C00005MM NADPH + C00080MM H+  (mitochondrion)

72. R04543MM (3R)-3-Hydroxypalmitoyl-[acyl-carrierprotein]+NADP+-->3-Oxohexadecanoyl-[acp]+NADPH+H+ (R04543MM)
   C04633MM (3R)-3-Hydroxypalmitoyl-[acyl-carrier protein] + C00006MM NADP+ <=> C05762MM 3-Oxohexadecanoyl-[acp] + C00005MM NADPH + C00080MM H+  (mitochondrion)

73. R04566MM (3R)-3-Hydroxytetradecanoyl-[acyl-carrierprotein]+NADP+-->3-Oxotetradecanoyl-[acp]+NADPH+H+ (R04566MM)
   C04688MM (3R)-3-Hydroxytetradecanoyl-[acyl-carrier protein] + C00006MM NADP+ <=> C05759MM 3-Oxotetradecanoyl-[acp] + C00005MM NADPH + C00080MM H+  (mitochondrion)

74. R04725MM Dodecanoyl-[acyl-carrierprotein]+NADP+-->trans-Dodec-2-enoyl-[acp]+NADPH+H+ (R04725MM)
   C05223MM Dodecanoyl-[acyl-carrier protein] + C00006MM NADP+ <=> C05758MM trans-Dodec-2-enoyl-[acp] + C00005MM NADPH + C00080MM H+  (mitochondrion)

75. R04753MM Decanoyl-CoA+NADP+-->trans-Dec-2-enoyl-CoA+NADPH+H+ (R04753MM)
   C05275MM trans-Dec-2-enoyl-CoA + C00005MM NADPH + C00080MM H+ => C05274MM Decanoyl-CoA + C00006MM NADP+  (mitochondrion)

76. R00941MM 10-Formyltetrahydrofolate+NADP++H2O-->Tetrahydrofolate+CO2+NADPH+H+ (R00941MM)
   C00234MM 10-Formyltetrahydrofolate + C00006MM NADP+ + C00001MM H2O => C00101MM Tetrahydrofolate + C00011MM CO2 + C00005MM NADPH + C00080MM H+  (mitochondrion)

77. R04953MM (R)-3-Hydroxyhexanoyl-[acp]+NADP+-->3-Oxohexanoyl-[acp]+NADPH+H+ (R04953MM)
   C05747MM (R)-3-Hydroxyhexanoyl-[acp] + C00006MM NADP+ <=> C05746MM 3-Oxohexanoyl-[acp] + C00005MM NADPH + C00080MM H+  (mitochondrion)

78. R04956MM Hexanoyl-[acp]+NADP+-->trans-Hex-2-enoyl-[acp]+NADPH+H+ (R04956MM)
   C05749MM Hexanoyl-[acp] + C00006MM NADP+ <=> C05748MM trans-Hex-2-enoyl-[acp] + C00005MM NADPH + C00080MM H+  (mitochondrion)

79. R04959MM Octanoyl-[acp]+NADP+-->trans-Oct-2-enoyl-[acp]+NADPH+H+ (R04959MM)
   C05752MM Octanoyl-[acp] + C00006MM NADP+ <=> C05751MM trans-Oct-2-enoyl-[acp] + C00005MM NADPH + C00080MM H+  (mitochondrion)

80. R04962MM Decanoyl-[acp]+NADP+-->trans-Dec-2-enoyl-[acp]+NADPH+H+ (R04962MM)
   C05755MM Decanoyl-[acp] + C00006MM NADP+ <=> C05754MM trans-Dec-2-enoyl-[acp] + C00005MM NADPH + C00080MM H+  (mitochondrion)

81. R04964MM (R)-3-Hydroxydodecanoyl-[acp]+NADP+-->3-Oxododecanoyl-[acp]+NADPH+H+ (R04964MM)
   C05757MM (R)-3-Hydroxydodecanoyl-[acp] + C00006MM NADP+ <=> C05756MM 3-Oxododecanoyl-[acp] + C00005MM NADPH + C00080MM H+  (mitochondrion)

82. R04967MM Tetradecanoyl-[acp]+NADP+-->trans-Tetradec-2-enoyl-[acp]+NADPH+H+ (R04967MM)
   C05761MM Tetradecanoyl-[acp] + C00006MM NADP+ <=> C05760MM trans-Tetradec-2-enoyl-[acp] + C00005MM NADPH + C00080MM H+  (mitochondrion)

83. R04970MM Hexadecanoyl-[acp]+NADP+-->trans-Hexadec-2-enoyl-[acp]+NADPH+H+ (R04970MM)
   C05764MM Hexadecanoyl-[acp] + C00006MM NADP+ <=> C05763MM trans-Hexadec-2-enoyl-[acp] + C00005MM NADPH + C00080MM H+  (mitochondrion)

84. R06985MM trans-Hex-2-enoyl-CoA+NADPH+H+-->Hexanoyl-CoA+NADP+ (R06985MM)
   C05271MM trans-Hex-2-enoyl-CoA + C00005MM NADPH + C00080MM H+ => C05270MM Hexanoyl-CoA + C00006MM NADP+  (mitochondrion)

85. R01220MM 5,10-Methylenetetrahydrofolate+NADP+-->5,10-Methenyltetrahydrofolate+NADPH+H+ (R01220MM)
   C00143MM 5,10-Methylenetetrahydrofolate + C00006MM NADP+ => C00445MM 5,10-Methenyltetrahydrofolate + C00005MM NADPH  (mitochondrion)

86. R07162MM Acyl-CoA+NADP+-->trans-2,3-Dehydroacyl-CoA+NADPH+H+ (R07162MM)
   C00040MM Acyl-CoA + C00006MM NADP+ <=> C00658MM trans-2,3-Dehydroacyl-CoA + C00005MM NADPH + C00080MM H+  (mitochondrion)

87. R00233MM Malonyl-CoA-->Acetyl-CoA+CO2 (R00233MM)
   C00083MM Malonyl-CoA + C00080MM H+ => C00024MM Acetyl-CoA + C00011MM CO2  (mitochondrion)

88. R00351MM Citrate+CoA-->Acetyl-CoA+H2O+Oxaloacetate (R00351MM)
   C00024MM Acetyl-CoA + C00001MM H2O + C00036MM Oxaloacetate => C00158MM Citrate + C00010MM CoA + C00080MM H+  (mitochondrion)

89. R00926MM Propinoladenylate+CoA-->AMP+Propanoyl-CoA (R00926MM)
   C05983MM Propinol adenylate + C00010MM CoA <=> C00020MM AMP + C00100MM Propanoyl-CoA + C00080MM H+  (mitochondrion)

90. R01280MM ATP+Hexadecanoicacid+CoA-->AMP+Palmitoyl-CoA+Pyrophosphate (R01280MM)
   C00002MM ATP + C00249MM Hexadecanoic acid + C00010MM CoA <=> C00020MM AMP + C00154MM Palmitoyl-CoA + C00013MM Pyrophosphate + C00080MM H+  (mitochondrion)

91. R00316MM ATP+Acetate-->Pyrophosphate+Acetyladenylate (R00316MM)
   C00002MM ATP + C00033MM Acetate <=> C00013MM Pyrophosphate + C05993MM Acetyl adenylate  (mitochondrion)

92. R01799MM CTP+Phosphatidate-->Pyrophosphate+CDP-diacylglycerol (R01799MM)
   C00063MM CTP + C00416MM Phosphatidate <=> C00013MM Pyrophosphate + C00269MM CDP-diacylglycerol  (mitochondrion)

93. R02030MM Phosphatidylglycerol+CDP-diacylglycerol-->Cardiolipin+CMP (R02030MM)
   C00344MM Phosphatidylglycerol + C00269MM CDP-diacylglycerol => C05980MM Cardiolipin + C00055MM CMP + C00080MM H+  (mitochondrion)

94. R00261MM L-Glutamate-->4-Aminobutanoate+CO2 (R00261MM)
   C00025MM L-Glutamate + C00080MM H+ => C00334MM 4-Aminobutanoate + C00011MM CO2  (mitochondrion)

95. R01648MM 4-Aminobutanoate+2-Oxoglutarate-->Succinatesemialdehyde+L-Glutamate (R01648MM)
   C00334MM 4-Aminobutanoate + C00026MM 2-Oxoglutarate <=> C00232MM Succinate semialdehyde + C00025MM L-Glutamate  (mitochondrion)

96. R00239MM ATP+L-Glutamate-->ADP+L-Glutamyl5-phosphate (R00239MM)
   C00002MM ATP + C00025MM L-Glutamate => C00008MM ADP + C03287MM L-Glutamyl 5-phosphate  (mitochondrion)

97. R00256MM L-Glutamine+H2O-->L-Glutamate+NH3 (R00256MM)
   C00064MM L-Glutamine + C00001MM H2O <=> C00025MM L-Glutamate + C00014MM NH3  (mitochondrion)

98. R02529MM Aminoacetone+H2O+Oxygen-->Methylglyoxal+NH3+H2O2 (R02529MM)
   C01888MM Aminoacetone + C00001MM H2O + C00007MM Oxygen + C00080MM H+ <=> C00546MM Methylglyoxal + C00014MM NH3 + C00027MM H2O2  (mitochondrion)

99. R00009MM 2H2O2-->Oxygen+2H2O (R00009MM)
   2 C00027MM H2O2 => C00007MM Oxygen + 2 C00001MM H2O  (mitochondrion)

100. R00551MM L-Arginine+H2O-->L-Ornithine+Urea (R00551MM)
   C00062MM L-Arginine + C00001MM H2O => C00077MM L-Ornithine + C00086MM Urea  (mitochondrion)

101. R00667MM L-Ornithine+2-Oxoglutarate-->L-Glutamate5-semialdehyde+L-Glutamate (R00667MM)
   C00077MM L-Ornithine + C00026MM 2-Oxoglutarate <=> C01165MM L-Glutamate 5-semialdehyde + C00025MM L-Glutamate  (mitochondrion)